A lipid-related gene of Macaca mulatta (LIPID MAPS Proteome Database).

Similarity: Belongs to the nuclear hormone receptor family.
Similarity: Contains nuclear receptor DNA-binding domain.
GO function: retinoic acid receptor activity (IEA); RNA polymerase II regulatory region sequence-specific DNA binding (IEA); steroid hormone receptor activity (IEA); zinc ion binding (IEA)
GO process: anterior/posterior pattern specification (IEA); cellular response to retinoic acid (IEA); embryonic camera-type eye development (IEA); embryonic eye morphogenesis (IEA); embryonic hindlimb morphogenesis (IEA); face development (IEA); glandular epithelial cell development (IEA); growth plate cartilage chondrocyte growth (IEA); Harderian gland development (IEA); multicellular organism growth (IEA); negative regulation of apoptotic process (IEA); negative regulation of cartilage development (IEA); negative regulation of cell proliferation (IEA); negative regulation of chondrocyte differentiation (IEA); negative regulation of transcription from RNA polymerase II promoter (IEA); neural tube closure (IEA); positive regulation of apoptotic process (IEA); positive regulation of cell proliferation (IEA); positive regulation of transcription from RNA polymerase II promoter (IEA); prostate gland epithelium morphogenesis (IEA); retinal pigment epithelium development (IEA); trachea cartilage development (IEA)
GO component: nuclear chromatin (IEA); transcription factor complex (IEA)
Domains: Nuclear hormone receptor, ligand-binding; Nuclear hormone receptor, ligand-binding, core; Retinoic acid receptor; Steroid hormone receptor; Zinc finger, NHR/GATA-type; Zinc finger, nuclear hormone receptor-type

Name of this entry: RARG, retinoic acid receptor, gamma (Macaca mulatta).